Organism: Peroneutypa sp. M16

Genes, in cluster order
- peroB (XFF06364.1; 638 aa, +): FAD-dependent monooxygenase PeroB
- peroT (XFF06365.1; 568 aa, +): major facilitator superfamily transporter PeroT
- peroR (XFF06366.1; 537 aa, +): transcription factor PeroR
- peroA (XFF06361.1; 265 aa, -): methyltransferase PeroA
- peroX (XFF06360.1; 239 aa, -): thioredoxin-like protein PeroX
- peroG (XFF06362.1; 524 aa, -): cytochrome P450 monooxygenase PeroG
- peroC (XFF06363.1; 363 aa, -): trans-acting enoylreductase PeroC
- peroF (XFF06367.1; 429 aa, +): Diels-Alderase PeroF
- peroE (XFF06368.1; 446 aa, +): hydrolase PeroE
- peroD (XFF06369.1; 533 aa, +): cytochrome P450 monooxygenase PeroD
- peroS (XFF06370.1; 4240 aa, +): polyketide synthase-nonribosomal peptide synthetase PeroS

References: PMID 39150723

The cluster makes Peroneutypa sp. strain M16 genomic sequence (FunBGCs FBGC00745).